Organism: Homo sapiens

Steps:

Step 1: PI(3,5)P2 transports from the late endosome membrane to the Golgi membrane
Equation: PI(3,5)P2 [late endosome membrane] -> PI(3,5)P2 [Golgi membrane]
Phosphatidylinositol 3,5-bisphosphate (PI(3,5)P2) translocates from the late endosome membrane to the Golgi membrane (Rutherford et al. 2006).
Where:
  PI(3,5)P2 = 1-phosphatidyl-1D-myo-inositol 3,5-bisphosphate(5-)
PMID: 16954148
Follows, from another pathway: Presence of PI(3,5)P2 stimulates the maturation of the early endosome into the late endosome; PI3P is phosphorylated to PI(3,5)P2 by PIKFYVE at the late endosome membrane
Leads on, in another pathway, to: PI(3,5)P2 is dephosphorylated to PI3P by FIG4 at the Golgi membrane

These steps make up the pathway: PIPs transport between late endosome and Golgi membranes
Reactome R-HSA-1660508; GO: phospholipid translocation (GO:0045332)

Parent pathway: PI Metabolism

The phosphoinositide phosphatidylinositol 3,5-bisphosphate (PI(3,5)P2) is exported from the late endosome membrane to the Golgi membrane (Rutherford et al. 2006).
PMID: 16954148